Organism: Homo sapiens
Source: UniProt family, family

Members (3):
1. NUBP1, NUBP2, NUBPL

Category: Mrp/NBP35 ATP-binding proteins